Caption: Targeting ROR1 with small molecules and immunotherapy—a selection of agents. While KAN0441571C functions as a tyrosine kinase inhibitor and already meets clinical evaluation, the inhibitor ARI-1, binding to the CRD of ROR1, is still in preclinical development. The most advanced monoclonal antibody (mAb) targeting ROR1 is cirmtuzumab. Other antibody-based targeting options comprise VLS-101, an antibody drug conjugate linking cirmtuzumab to MMAE, or bispecific antibodies such as ROR1 × CD3 or NBE-002. ROR1 is also an attractive target for chimeric antigen receptor-engineered (CAR) T cells since it does not lead to B cell depletion. Strictinin is a newly discovered, plant-derived tannin, which seemingly interacts with ROR1 and inhibits PI3K/AKT/GSK-3 activity.
Paper: The WNT/ROR Pathway in Cancer: From Signaling to Therapeutic Intervention. Kerstin Menck, et al. Cells. 2021 Jan;10(1):142. PMC7828172, F4
Pathway figure: Targeting ROR1 with small molecules and immunotherapy—a selection of agents
